Organism: Limosilactobacillus reuteri subsp. reuteri (strain JCM 1112) (Lactobacillus reuteri)

Member: Bifunctional protein GlmU, gene glmU (LAR_0211), UniProt B2G5J5, EC 2.7.7.23, 2.3.1.157
  alpha-D-glucosamine 1-phosphate + acetyl-CoA = N-acetyl-alpha-D-glucosamine 1-phosphate + CoA + H(+) [RHEA:13725]
  N-acetyl-alpha-D-glucosamine 1-phosphate + UTP + H(+) = UDP-N-acetyl-alpha-D-glucosamine + diphosphate [RHEA:13509]
  Cofactors: Mg(2+)
  Location: Cytoplasm
  Evidence for the pathway: by sequence model

Pathway: LPS lipid A biosynthesis (bacterial outer membrane biogenesis) in Limosilactobacillus reuteri subsp. reuteri (strain JCM 1112) (Lactobacillus reuteri).
